riddelliine
Homo sapiens, Comparative Toxicogenomics Database, MeSH C013672

Riddelliine results in increased expression of protein:
- H2AX (PMID 31154085)

Riddelliine results in increased phosphorylation of protein:
- H2AX (PMID 31289892)

Interactions in context:
- [CYP3A4 protein results in increased metabolism of riddelliine] which results in decreased expression of ANAPC1 mRNA (PMID 33884520)
- [CYP3A4 protein results in increased metabolism of riddelliine] which results in decreased expression of ARID2 mRNA (PMID 33884520)
- [CYP3A4 protein results in increased metabolism of riddelliine] which results in decreased expression of ATRIP mRNA (PMID 33884520)
- [CYP3A4 protein results in increased metabolism of riddelliine] which results in decreased expression of AURKA mRNA (PMID 33884520)
- [CYP3A4 protein results in increased metabolism of riddelliine] which results in increased expression of BABAM2 mRNA (PMID 33884520)
- [CYP3A4 protein results in increased metabolism of riddelliine] which results in decreased expression of BARD1 mRNA (PMID 33884520)
- [CYP3A4 protein results in increased metabolism of riddelliine] which results in decreased expression of BLM mRNA (PMID 33884520)
- [CYP3A4 protein results in increased metabolism of riddelliine] which results in decreased expression of BORA mRNA (PMID 33884520)
- [CYP3A4 protein results in increased metabolism of riddelliine] which results in decreased expression of BRCA1 mRNA (PMID 33884520)
- [CYP3A4 protein results in increased metabolism of riddelliine] which results in decreased expression of BRCA2 mRNA (PMID 33884520)
- [CYP3A4 protein results in increased metabolism of riddelliine] which results in decreased expression of BRIP1 mRNA (PMID 33884520)
- [CYP3A4 protein results in increased metabolism of riddelliine] which results in decreased expression of CCNB1 mRNA (PMID 33884520)
- [CYP3A4 protein results in increased metabolism of riddelliine] which results in decreased expression of CCNB2 mRNA (PMID 33884520)
- [CYP3A4 protein results in increased metabolism of riddelliine] which results in decreased expression of CDC20 mRNA (PMID 33884520)
- [CYP3A4 protein results in increased metabolism of riddelliine] which results in decreased expression of CDC23 mRNA (PMID 33884520)
- [CYP3A4 protein results in increased metabolism of riddelliine] which results in decreased expression of CDC25A mRNA (PMID 33884520)
- [CYP3A4 protein results in increased metabolism of riddelliine] which results in decreased expression of CDC25B mRNA (PMID 33884520)
- [CYP3A4 protein results in increased metabolism of riddelliine] which results in decreased expression of CDC25C mRNA (PMID 33884520)
- [CYP3A4 protein results in increased metabolism of riddelliine] which results in decreased expression of CDK1 mRNA (PMID 33884520)
- [CYP3A4 protein results in increased metabolism of riddelliine] which results in decreased expression of CDK2 mRNA (PMID 33884520)
- [CYP3A4 protein results in increased metabolism of riddelliine] which results in increased expression of CDKN1A mRNA (PMID 33884520)
- [CYP3A4 protein results in increased metabolism of riddelliine] which results in decreased expression of CHEK1 mRNA (PMID 33884520)
- [CYP3A4 protein results in increased metabolism of riddelliine] which results in decreased expression of CLSPN mRNA (PMID 33884520)
- CYP3A4 protein results in increased metabolism of riddelliine (PMID 33884520)
- [CYP3A4 protein results in increased metabolism of riddelliine] which results in decreased expression of E2F1 mRNA (PMID 33884520)
- [CYP3A4 protein results in increased metabolism of riddelliine] which results in decreased expression of E2F5 mRNA (PMID 33884520)
- [CYP3A4 protein results in increased metabolism of riddelliine] which results in decreased expression of E2F8 mRNA (PMID 33884520)
- [CYP3A4 protein results in increased metabolism of riddelliine] which results in decreased expression of ESPL1 mRNA (PMID 33884520)
- [CYP3A4 protein results in increased metabolism of riddelliine] which results in decreased expression of FANCA mRNA (PMID 33884520)
- [CYP3A4 protein results in increased metabolism of riddelliine] which results in decreased expression of FANCB mRNA (PMID 33884520)
- [CYP3A4 protein results in increased metabolism of riddelliine] which results in decreased expression of FANCC mRNA (PMID 33884520)
- [CYP3A4 protein results in increased metabolism of riddelliine] which results in decreased expression of FANCD2 mRNA (PMID 33884520)
- [CYP3A4 protein results in increased metabolism of riddelliine] which results in decreased expression of FBXO5 mRNA (PMID 33884520)
- [CYP3A4 protein results in increased metabolism of riddelliine] which results in decreased expression of KIF11 mRNA (PMID 33884520)
- [CYP3A4 protein results in increased metabolism of riddelliine] which results in decreased expression of KIF23 mRNA (PMID 33884520)
- [CYP3A4 protein results in increased metabolism of riddelliine] which results in decreased expression of MDC1 mRNA (PMID 33884520)
- [CYP3A4 protein results in increased metabolism of riddelliine] which results in decreased expression of MRE11 mRNA (PMID 33884520)
- [CYP3A4 protein results in increased metabolism of riddelliine] which results in decreased expression of MSH2 mRNA (PMID 33884520)
- [CYP3A4 protein results in increased metabolism of riddelliine] which results in decreased expression of MSH6 mRNA (PMID 33884520)
- [CYP3A4 protein results in increased metabolism of riddelliine] which results in decreased expression of NBN mRNA (PMID 33884520)
- [CYP3A4 protein results in increased metabolism of riddelliine] which results in decreased expression of PBRM1 mRNA (PMID 33884520)
- [CYP3A4 protein results in increased metabolism of riddelliine] which results in decreased expression of PHF10 mRNA (PMID 33884520)
- [CYP3A4 protein results in increased metabolism of riddelliine] which results in decreased expression of PKMYT1 mRNA (PMID 33884520)
- [CYP3A4 protein results in increased metabolism of riddelliine] which results in decreased expression of PLK1 mRNA (PMID 33884520)
- [CYP3A4 protein results in increased metabolism of riddelliine] which results in decreased expression of PLK4 mRNA (PMID 33884520)
- [CYP3A4 protein results in increased metabolism of riddelliine] which results in decreased expression of POU2F1 mRNA (PMID 33884520)
- [CYP3A4 protein results in increased metabolism of riddelliine] which results in decreased expression of PPM1L mRNA (PMID 33884520)
- [CYP3A4 protein results in increased metabolism of riddelliine] which results in decreased expression of PPP2R1B mRNA (PMID 33884520)
- [CYP3A4 protein results in increased metabolism of riddelliine] which results in decreased expression of PPP2R2A mRNA (PMID 33884520)
- [CYP3A4 protein results in increased metabolism of riddelliine] which results in decreased expression of PRC1 mRNA (PMID 33884520)
- [CYP3A4 protein results in increased metabolism of riddelliine] which results in decreased expression of PTTG1 mRNA (PMID 33884520)
- [CYP3A4 protein results in increased metabolism of riddelliine] which results in decreased expression of RAD1 mRNA (PMID 33884520)
- [CYP3A4 protein results in increased metabolism of riddelliine] which results in decreased expression of RAD21 mRNA (PMID 33884520)
- [CYP3A4 protein results in increased metabolism of riddelliine] which results in decreased expression of RBBP8 mRNA (PMID 33884520)
- [CYP3A4 protein results in increased metabolism of riddelliine] which results in decreased expression of RBL1 mRNA (PMID 33884520)
- [CYP3A4 protein results in increased metabolism of riddelliine] which results in decreased expression of RBL2 mRNA (PMID 33884520)
- [CYP3A4 protein results in increased metabolism of riddelliine] which results in decreased expression of RFC1 mRNA (PMID 33884520)
- [CYP3A4 protein results in increased metabolism of riddelliine] which results in decreased expression of RFC2 mRNA (PMID 33884520)
- [CYP3A4 protein results in increased metabolism of riddelliine] which results in decreased expression of RFC3 mRNA (PMID 33884520)
- [CYP3A4 protein results in increased metabolism of riddelliine] which results in decreased expression of RFC4 mRNA (PMID 33884520)
- [CYP3A4 protein results in increased metabolism of riddelliine] which results in decreased expression of RFC5 mRNA (PMID 33884520)
- [CYP3A4 protein results in increased metabolism of riddelliine] which results in decreased expression of RPA1 mRNA (PMID 33884520)
- [CYP3A4 protein results in increased metabolism of riddelliine] which results in decreased expression of SMARCC1 mRNA (PMID 33884520)
- [CYP3A4 protein results in increased metabolism of riddelliine] which results in decreased expression of SMC3 mRNA (PMID 33884520)
- [CYP3A4 protein results in increased metabolism of riddelliine] which results in decreased expression of STAG2 mRNA (PMID 33884520)
- [CYP3A4 protein results in increased metabolism of riddelliine] which results in decreased expression of TLK1 mRNA (PMID 33884520)
- [CYP3A4 protein results in increased metabolism of riddelliine] which results in decreased expression of TOP2A mRNA (PMID 33884520)
- [CYP3A4 protein results in increased metabolism of riddelliine] which results in decreased expression of TOPBP1 mRNA (PMID 33884520)
- [CYP3A4 protein results in increased metabolism of riddelliine] which results in decreased expression of WEE1 mRNA (PMID 33884520)
- [CYP3A4 protein results in increased metabolism of riddelliine] which results in increased expression of GADD45A mRNA (PMID 33884520)
- [CYP3A4 protein results in increased metabolism of riddelliine] which results in increased expression of PLK2 mRNA (PMID 33884520)
- [CYP3A4 protein results in increased metabolism of riddelliine] which results in increased expression of PLK3 mRNA (PMID 33884520)
- [CYP3A4 protein results in increased metabolism of riddelliine] which results in increased expression of PPP2CB mRNA (PMID 33884520)
- [CYP3A4 protein results in increased metabolism of riddelliine] which results in increased expression of SMARCA2 mRNA (PMID 33884520)
- [CYP3A4 protein results in increased metabolism of riddelliine] which results in increased expression of STAT1 mRNA (PMID 33884520)
- CYP3A4 protein results in increased susceptibility to riddelliine (PMID 32910235)

Effects on cell and tissue processes:
- [CYP3A4 protein results in increased susceptibility to riddelliine] which results in decreased cellular metabolic process, in Hep G2 Cells (PMID 32910235)
- riddelliine analog results in increased cellular response to DNA damage stimulus, in A549 Cells (PMID 30366057)
- [riddelliine affects mitotic cell cycle process] which results in decreased metaphase plate congression, in Hep G2 Cells (PMID 36273350)
- riddelliine results in increased micronucleus organization, in Hep G2 Cells (PMID 36273350)
- [[CYP3A4 protein results in increased metabolism of riddelliine] which affects mitotic cell cycle process] which results in increased mitotic S phase, in Hep G2 Cells (PMID 33884520)
- riddelliine affects mitotic cell cycle process, in Hep G2 Cells (PMID 36273350)
- [CYP3A4 protein results in increased metabolism of riddelliine] which results in decreased mitotic metaphase plate congression, in Hep G2 Cells (PMID 33884520)
